Reaction catalysed:
- a 3-oxo acid + succinyl-CoA = a 3-oxoacyl-CoA + succinate
Rhea reactions: a 3-oxo acid + succinyl-CoA = a 3-oxoacyl-CoA + succinate (RHEA:24564); acetoacetate + succinyl-CoA = acetoacetyl-CoA + succinate (RHEA:25480)
Pathways recorded on its proteins:
- Ketone metabolism; succinyl-CoA degradation; acetoacetyl-CoA from succinyl-CoA (11)
- Bacterial outer membrane biogenesis; lipopolysaccharide biosynthesis (4)

Swiss-Prot proteins (27 in 15 organisms):
- Bacillus subtilis (strain 168): scoA (P42315), scoB (P42316)
- Caenorhabditis elegans: C05C10.3 (Q09450)
- Dictyostelium discoideum (Social amoeba): oxct1 (Q54JD9)
- Drosophila melanogaster (Fruit fly): Scot (Q9W058)
- Helicobacter pylori (strain ATCC 700392 / 26695) (Campylobacter pylori): scoA (P56006), scoB (P56007)
- Helicobacter pylori (strain J99 / ATCC 700824) (Campylobacter pylori J99): scoA (Q9ZLE3), scoB (Q9ZLE4)
- Homo sapiens (Human): OXCT1 (P55809), OXCT2 (Q9BYC2)
- Mus musculus (Mouse): Oxct2a (Q9JJN4), Oxct2b (Q9ESL0), Oxct1 (Q9D0K2)
- Mycobacterium bovis (strain ATCC BAA-935 / AF2122/97): scoA (P63649), scoB (P63651)
- Mycobacterium tuberculosis (strain ATCC 25618 / H37Rv): scoA (P9WPW5), scoB (P9WPW3)
- Mycobacterium tuberculosis (strain CDC 1551 / Oshkosh): scoA (P9WPW4), scoB (P9WPW2)
- Rattus norvegicus (Rat): Oxct2a (Q5XIJ9), Oxct1 (B2GV06)
- Sus scrofa (Pig): OXCT1 (Q29551)
- Xanthomonas campestris pv. campestris (strain ATCC 33913 / DSM 3586 / NCPPB 528 / LMG 568 / P 25): lpsI (P0C7I7), lpsJ (P0C7I8)
- Xanthomonas campestris pv. campestris (strain B100): lpsI (B0RVK4), lpsJ (B0RVK3)

This is EC 2.8.3.5, 3-oxoacid CoA-transferase.
Other names: succinyl-CoA:3-ketoacid-CoA transferase
Class: Transferases (EC 2.-.-.-) > Transferring sulfur-containing groups (EC 2.8.-.-) > CoA-transferases (EC 2.8.3.-)
Comments:
- Acetoacetate or, more slowly, 3-oxopropanoate, 3-oxopentanoate, 3-oxo-4-methylpentanoate or 3-oxohexanoate can act as acceptor.
- Malonyl-CoA can act instead of succinyl-CoA.
